Organism: Homo sapiens
Source: PhosphoSitePlus regulatory sites

Modified sites with a known effect (4):
- T59 phosphorylation: AGRTPGRtPGKSSSK | process: cell cycle regulation | PMID 33819340
- T70 phosphorylation: SSSKVQTtPSKPGGD | function: activity, inhibited | process: cell cycle regulation | PMID 29084198; 33819340
- S92 phosphorylation: AAQMEVAsFLLSKEN | function: molecular association, regulation | process: cell cycle regulation | protein binding: UBE2S (disrupted) | note: phosphorylation-dependent regulation of Ube2S is coordinated with the microtubule-binding status of kinetochores | PMID 26811472
- S170 phosphorylation: KTCRYIPsLPDRILD | function: protein degradation; molecular association, regulation; ubiquitination | protein binding: CDC27 (induced); CDH1 (induced) | PMID 23643811

Protein: CDC20 (cell division cycle 20)
Protein type: Cell cycle regulation; Ubiquitin conjugating system
UniProt: Q12834
